NCOA2: pathway-derived functional interactions
Reactome functional interaction network. Organism: Homo sapiens.

NCOA2 acts on [activation, same complex, shared input] NR1H4, NR3C1.
NCOA2 acts on [activation] GTF2A1, GTF2B, GTF3A, POLR2, SLC10A2.
NCOA2 acts on and is inhibited (-) by [activation, inhibition, same reaction] CCND3.
NCOA2 acts on and is inhibited (-) by [activation, inhibition, shared input] HDAC3, NCOR1, NCOR2.
NCOA2 acts on and is inhibited (-) by [activation, inhibition] AHRR, CDK11B, GPS2, MTF1, NR1D1, NR1H2, NR1H3, RACK1, RXRB, SRC, TGFB1, TNF, WNT1, WNT10B.
NCOA2 inhibits (-) [inhibition, same complex, same reaction, shared input] CARM1, HELZ2, MED1, NCOA6, PPARA.
NCOA2 inhibits (-) [inhibition, same reaction] CHD9, SMARCD3, TGS1.
NCOA2 inhibits (-) [inhibition] CYP7A1, CYP7B1.
NCOA2 inhibits (-) and is acted on by [activation, inhibition, same complex, same reaction, shared input] CREBBP.
NCOA2 inhibits and is inhibited by (-) [inhibition, same complex, same reaction, shared input] TBL1X, TBL1XR1.
NCOA2 is acted on by [activation, same complex, same reaction, shared input] EP300.
NCOA2 is acted on by [activation, same complex, shared input] KAT2B, PKN1.
NCOA2 is acted on by [activation] AJUBA, SIRT1.
NCOA2 is acted on by [catalysis, shared input] SUMO1, UBE2I.
NCOA2 is acted on by [expression control, same complex, shared input] RARA.
NCOA2 is functionally linked, without direction, to [activation, inhibition, same reaction] CEBPA.
NCOA2 is functionally linked, without direction, to [same complex, same reaction, shared input] CCNC, CDK19, CDK8, FAM120B, MED10, MED11, MED12, MED13, MED13L, MED14, MED15, MED16, MED17, MED18, MED19, MED20, MED21, MED22, MED23, MED24, MED25, MED26, MED27, MED28, MED29, MED30, MED31, MED4, MED6, MED7, MED8, MED9, NCOA1, NCOA3, PPARG, PPARGC1A, PPARGC1B, THRAP3.
NCOA2 is functionally linked, without direction, to [same complex, shared input] ASH2L, CALCOCO1, CTNNB1, DDX17, DKFZP761C0417, DPY30, ESR1, ESR2, H3-3A, H3C1, H3C15, H4C1, KAT6A, KDM6A, KMT2D, KMT5B, PAGR1, PAXIP1, RARB, RARG, RBBP5, SRA1, WDR5.
NCOA2 is functionally linked, without direction, to [same complex] MEF2C.
NCOA2 is functionally linked, without direction, to [same reaction] AHR, BMAL1, CDK4, CEBPB, CLOCK, EBF1, EHMT2, ESRRA, HIF1A, NFYA, NFYB, NFYC, NPAS2, NRF1, RORA, SP1, SREBF1, SREBF2, TRIM24.
NCOA2 is functionally linked, without direction, to [shared input] FABP1, FABP4, SIN3A, SIN3B, SMAD3, SMAD4, TCF7L2.
NCOA2 is inhibited by (-) [inhibition, same complex, same reaction, shared input] RXRA.
NCOA2 is inhibited by (-) [inhibition, same complex, shared input] AR.
NCOA2 is inhibited by (-) [inhibition, same reaction] ARNT.
NCOA2 is inhibited by (-) [inhibition] ARNT2, CDK5.